ap2m1b (ZFIN:ZDB-GENE-040426-1103)
GO-CAM causal activity model. Organism: Danio rerio.

Annotated activities:
- ap2m1b acts causally upstream of or within Wnt signaling pathway [genetic interaction: PMID 25074807]